Enzyme: PELI3
Organism: Homo sapiens
Modification: ubiquitination
Protein name: E3 ubiquitin-protein ligase pellino homolog 3

Substrates and sites (the sources may list a subunit or partner of the modifying enzyme):
1. IRAK1: Lys134 [HPRD; PMID 18326498]